Reaction: adenosine 3',5'-bisphosphate + an N-acyl-1-beta-D-(3-O-sulfo)-galactosyl-sphing-4-enine = 3'-phosphoadenylyl sulfate + a beta-D-galactosyl-(1<->1')-N-acylsphing-4-enine
Not balanced or not checked.

The same reaction in each source database:
- Rhea: a beta-D-galactosyl-(1<->1')-N-acylsphing-4-enine + 3'-phosphoadenylyl sulfate = an N-acyl-1-beta-D-(3-O-sulfo)-galactosyl-sphing-4-enine + adenosine 3',5'-bisphosphate + H(+)

Names: galactosylceramide sulfotransferase
EC numbers: 2.8.2.11 (galactosylceramide sulfotransferase)
Source identifiers: Rhea 20613
MetaNetX MNXR191707
